Irgm2 (MGI:MGI:1926262)
Organism: Mus musculus
Type: Gene Ontology causal activity model

Annotated activities:
- Irgm2 has GTPase activity [PMID 9862701]
- Irgm2 acts causally upstream of or within response to bacterium [PMID 23012479]